(Z)-Phenylacetaldehyde oxime
KEGG compound C16075
Also called: Z-Phenylacetaldoxime

Properties
  Formula: C8H9NO
  Exact mass: 135.0684
  Mol weight: 135.16

Reactions
  (Z)-Phenylacetaldehyde oxime <=> Phenylacetonitrile + H2O (R07638, EC 1.14.14.44, 4.8.1.4)
  L-Phenylalanine + 2 Oxygen + 2 [Reduced NADPH---hemoprotein reductase] <=> (Z)-Phenylacetaldehyde oxime + 2 [Oxidized NADPH---hemoprotein reductase] + CO2 + 3 H2O (R08652, EC 1.14.14.40)
  (Z)-Phenylacetaldehyde oxime + L-Cysteine + NADPH + Oxygen + H+ <=> S-(Phenylacetothiohydroximoyl)-L-cysteine + NADP+ + 2 H2O (R08653, EC 1.14.-.-)
  (E)-Phenylacetaldoxime <=> (Z)-Phenylacetaldehyde oxime (R10041, EC 1.14.14.44)
  (Z)-Phenylacetaldehyde oxime + NADPH + Oxygen + H+ <=> Mandelonitrile + NADP+ + 2 H2O (R10637)

Pathways
  Cyanoamino acid metabolism (map00460)
  Styrene degradation (map00643)
  Metabolic pathways (map01100)
  Biosynthesis of secondary metabolites (map01110)
  Microbial metabolism in diverse environments (map01120)

Cross-references
  PubChem: 47205385
  NIKKAJI: J81.316H
